Phosphatidic acid phosphatase
Organism: Homo sapiens
Source: Phosphatome, family

Members (12):
- PLPP1, PLPP2, PLPP3, PLPP4, PLPP5, PLPP6, PLPP7, PLPPR1, PLPPR2, PLPPR3, PLPPR4, PLPPR5